Illustration of Altered Glucose Dependency in Drug-Resistant Cancer Cells
The Illustration of Altered Glucose Dependency in Drug-Resistant Cancer Cells. Kausik Bishayee, et al. Int J Mol Sci. 2023 Sep;24(18):13928. PMC10530558, F2

Glucose uptake and its catabolism take place through glycolysis. (A) The glycolysis pathway is linked with the tri-carboxylic acid pathway (TCA) for a full breakdown of glucose molecules. The cancer cells upregulate glycolytic enzymes, thus increasing pyruvate and lactate production. Pyruvate acts as an antioxidant, while lactate makes the cellular medium acidic, which helps in cancer growth. HIF-1a, MYC, KRAS, and several other oncogenic proteins are involved in accelerating the transcription of the much-needed glycolytic genes. The glycolysis in cancer cells differs from that in normal cells. In cancer cells, the breakdown of glucose is incomplete, and a large amount of lactate is generated (acronyms: GLUT1: glucose transporter 1, HK2: hexokinase 2, GPI: glucose-6-phosphate isomerase, PKM2: pyruvate kinase M2, LDHA: lactate dehydrogenase A, MTC: monocarboxylate transporters, TCA cycle: tricarboxylic acid cycle, HIF-1α: hypoxia inducible factor 1-alpha, red ↑ indicates upregulation). (This figure was drawn using the Bio Render app). (B) The aerobic glycolysis/Warburg pathway is connected with several metabolic processes that sustain the cancer cells’ ability to survive in difficult environments. Other than the catabolic pathway, glycolysis is associated with cancer biomass synthesis and antioxidative mechanisms. The flow describes the association of glycolysis with various mechanisms.

Text mining of the figure suggests these Homo sapiens genes: HK2, GPI, LDHA, MYCN, MYC, KRAS
